Reaction: 2 O2 + Arachidonate <-> Prostaglandin G2 (SABIO-RK)

Homo sapiens: prostaglandin-endoperoxide synthase (EC 1.14.99.1), PTGS1 (P23219). Source: Role of Val509 in time-dependent inhibition of human prostaglandin H synthase-2 cyclooxygenase activity by isoform-selective agents (PMID 8702589).
  O2 + Arachidonate => Prostaglandin G2; rate law Michaelis-Menten; recombinant; pH 7.2, 22 °C; Km(Arachidonate) 2.5e-06 M, Vmax 2.133e-06 mol s^-1 g^-1, concentration(Arachidonate) 1e-06 to 0.0001 M
Homo sapiens: prostaglandin-endoperoxide synthase (EC 1.14.99.1), PTGS2 (P35354). Source: Role of Asn-382 and Thr-383 in activation and inactivation of human prostaglandin H synthase cyclooxygenase catalysis (PMID 14625295).
  Arachidonate + O2 => Prostaglandin G2; cofactor Heme; rate law Michaelis-Menten; recombinant; pH 7.2, 30 °C; concentration(Arachidonate) 1e-06 to 6e-05 M, Vmax 0.000105 mol s^-1 g^-1, concentration(Heme) 1e-06 M, Km(Arachidonate) 2.1e-06 ± 4e-07 M
  O2 + Arachidonate => Prostaglandin G2; cofactor Heme
  Arachidonate + O2 => Prostaglandin G2; cofactor Heme
Homo sapiens: prostaglandin-endoperoxide synthase (EC 1.14.99.1), PTGS2 (P35354). Source: Identification of Tyr504 as an alternative tyrosyl radical site in human prostaglandin H synthase-2 (PMID 14769032).
  O2 + Arachidonate => Prostaglandin G2
  Arachidonate + O2 => Prostaglandin G2
  values for mutant Y148F, 30.0 °C: Km(Arachidonate) 3.2e-06 M
  values for mutant Y348F, 30.0 °C: Km(Arachidonate) 3.8e-06 M
  values for mutant Y404F, 30.0 °C: Km(Arachidonate) 3.6e-06 M
  values for mutant Y504F, 30.0 °C: Km(Arachidonate) 4.2e-06 M
  values for mutant Y148F/Y348F/Y404F/Y504F, 30.0 °C: Km(Arachidonate) 4.3e-06 M
Homo sapiens: prostaglandin-endoperoxide synthase (EC 1.14.99.1), PTGS2 (P35354). Source: Inducible nitric oxide synthase binds, S-nitrosylates, and activates cyclooxygenase-2 (PMID 16373578).
  O2 + Arachidonate => Prostaglandin G2; recombinant; Vmax 1.355e-06 ± 8e-08 mol s^-1 g^-1, concentration(Arachidonate) 0 to 4.5e-05 M, Km(Arachidonate) 1.62e-05 ± 2.2e-06 M
  O2 + Arachidonate => Prostaglandin G2; activated by Sodium nitroprusside; recombinant; Km(Arachidonate) 1.7e-05 ± 2e-06 M, concentration(Sodium nitroprusside) 0.001 M, concentration(Arachidonate) 0 to 4.5e-05 M, Vmax 2.2e-06 ± 1.083e-07 mol s^-1 g^-1
Homo sapiens: prostaglandin-endoperoxide synthase (EC 1.14.99.1), PTGS2 (P35354). Source: Role of Val509 in time-dependent inhibition of human prostaglandin H synthase-2 cyclooxygenase activity by isoform-selective agents (PMID 8702589).
  Arachidonate + O2 => Prostaglandin G2; rate law Michaelis-Menten; recombinant; pH 7.2, 22 °C; Vmax 2.017e-06 mol s^-1 g^-1, Km(Arachidonate) 3.8e-06 M, concentration(Arachidonate) 1e-06 to 0.0001 M
  O2 + Arachidonate => Prostaglandin G2
  Arachidonate + O2 => Prostaglandin G2